4-phenyl-3-furoxancarbonitrile
Mus musculus, Comparative Toxicogenomics Database, MeSH C090933

4-phenyl-3-furoxancarbonitrile analog results in increased expression of mRNA:
- Gclc (PMID 22851183)
